L-tryptophan degradation via pyruvate pathway in Escherichia coli (strain SE11)

Class: Amino-acid degradation

Sub-pathway: indole and pyruvate from L-tryptophan
Step 1 of 1: Tryptophanase, gene tnaA (ECSE_3994), UniProt B6I3U1, EC 4.1.99.1
  L-tryptophan + H2O = indole + pyruvate + NH4(+) [RHEA:19553]
  Cofactors: pyridoxal 5'-phosphate
  Evidence for the pathway: by sequence model
